Possible Homo sapiens genes, matched automatically to the figure's text: CGAS, STING1, IFNA1, ATP8A2, MTG1

Caption: The contributing role of STING in inflammatory responses during the late phase of SARS-CoV-2 infection. a The late phase of SARS-CoV-2 infection causes mitochondrial damage in epithelial cells, resulting in the accumulation of mitochondrial DNA (mtDNA) in the cytosol. Furthermore, large amounts of mtDNA activate the cGAS-STING pathway excessively, leading to the death of epithelial cells. When macrophages engulf the dead cells debris at the vessel lesions, mtDNA triggers cGAS-STING signaling. As a result, macrophages produce a large amount of type 1 interferon (IFN), causing a robust inflammatory response. The dysregulated cytokine responses drive immunopathology, including tissue damage and acute body harm. b, c STING plays a central role in inflammation, and the small-molecule STING inhibitor H-151 exerts great effects in relieving the immunopathology response and ameliorating the lung pathology at the late stage of SARS-CoV-2 infection
Paper: STING, a critical contributor to SARS-CoV-2 immunopathology. Heyu Li, et al. Signal Transduct Target Ther. 2022;7:106. PMC8964922, F1
Pathway figure: STING, a critical contributor to SARS-CoV-2 immunopathology
